Reaction: 2 oxidized [2Fe-2S]-[ferredoxin] + 2,7-dihydroxy-5-methyl-1-naphthoate + H2O = 2 reduced [2Fe-2S]-[ferredoxin] + 2-hydroxy-5-methyl-1-naphthoate + O2
Not balanced or not checked.

The same reaction in each source database:
- Rhea: 2-hydroxy-5-methyl-1-naphthoate + 2 reduced [2Fe-2S]-[ferredoxin] + O2 + 2 H(+) = 2,7-dihydroxy-5-methyl-1-naphthoate + 2 oxidized [2Fe-2S]-[ferredoxin] + H2O

Names: 2-hydroxy-5-methyl-1-naphthoate 7-hydroxylase
EC numbers: 1.14.15.31 (2-hydroxy-5-methyl-1-naphthoate 7-hydroxylase)
Source identifiers: Rhea 42828
MetaNetX MNXR168231
